Proposed mechanistic model of KMT2D in prostate cancer
Histone methyltransferase KMT2D sustains prostate carcinogenesis and metastasis via epigenetically activating LIFR and KLF4. Shidong Lv, et al. Oncogene. 2018;37(10):1354-1368. PMC6168472, F7

The proposed mechanistic model of KMT2D in prostate cancer. The KMT2D sustains cell H3K4me1 level in prostate cancer and facilitates the expression of a set genes, including LIFR and KLF4. LIFR upon activation of PI3K pathway, and activated AKT phosphorylates downstream target such as CREB and BRCA1, promoting tumor growth. KLF4 facilitates transcription of EMT pathways, leading to tumor metastasis

Text mining of the figure suggests these Homo sapiens genes: LIF, OSM, LIFR, PDPK1, KMT2D, KLF4
